# botryococcene synthase
KEGG ortholog K21150
Symbol: SSL-3
EC: 1.3.1.97

Functional classification:
- KEGG Orthology (KO) > Not Included in Pathway or Brite > Unclassified: metabolism > Enzymes with EC numbers
- Enzymes > 1. Oxidoreductases > 1.3  Acting on the CH-CH group of donors > 1.3.1  With NAD+ or NADP+ as acceptor > 1.3.1.97  botryococcene synthase

References:
- Niehaus TD et al. Identification of unique mechanisms for triterpene biosynthesis in Botryococcus braunii. Proc Natl Acad Sci U S A 108:12260-5 (2011) doi:10.1073/pnas.1106222108
